MNXR137110: Cellobiose transport via proton symport

Reaction: PMF [side 1] + D-cellobiose [side 1] = PMF [side 2] + D-cellobiose [side 2]
Mass and charge balanced. Transport between compartments.

The same reaction in each source database:
- BiGG CELBt2: H+ [cytosol] + Cellobiose [cytosol] = H+ [extracellular] + Cellobiose [extracellular]
- ModelSEED rxn12598 (Cellobiose transport via proton symport): H+ [outside] + CELB [outside] = H+ [inside] + CELB [inside]
